Menaquinone biosynthesis in Rubrobacter xylanophilus (strain DSM 9941 / JCM 11954 / NBRC 16129 / PRD-1)

Class: Quinol/quinone metabolism

Member: 2-succinyl-5-enolpyruvyl-6-hydroxy-3-cyclohexene-1-carboxylate synthase, gene menD (Rxyl_2896), UniProt Q1AS21, EC 2.2.1.9
  isochorismate + 2-oxoglutarate + H(+) = 5-enolpyruvoyl-6-hydroxy-2-succinyl-cyclohex-3-ene-1-carboxylate + CO2 [RHEA:25593]
  Cofactors: Mg(2+), Mn(2+), thiamine diphosphate
  Function: Catalyzes the thiamine diphosphate-dependent decarboxylation of 2-oxoglutarate and the subsequent addition of the resulting succinic semialdehyde-thiamine pyrophosphate anion to isochorismate to yield 2-succinyl-5-enolpyruvyl-6-hydroxy-3-cyclohexene-1-carboxylate (SEPHCHC).
  Evidence for the pathway: by sequence model
